Organism: Schizosaccharomyces pombe
Source: Gene Ontology annotations (PomBase)

Activated targets (1):
- mcs6 (SPBC19F8.07), transcription factor TFIIH associated cyclin-dependent protein kinase Mcs6: target of transcription coactivator activity, direct assay, during or as part of positive regulation of transcription initiation by RNA polymerase II, PMID 10625684

Regulon: srb7 regulon
Regulator gene: SPBC1604.10, mediator complex subunit Med21
